Organism: Mus musculus

Components:
- ribosomal RNA (CHEBI:18111)
- Ercc6 (DNA excision repair protein ERCC-6, UniProt F8VPZ5)
- Dek (Protein DEK, UniProt Q7TNV0)
- Mybbp1a (Myb-binding protein 1A, UniProt Q7TPV4)
- Smarca5 (SWI/SNF-related matrix-associated actin-dependent regulator of chromatin subfamily A member 5, UniProt Q91ZW3)
- Sf3b1 (Splicing factor 3B subunit 1, UniProt Q99NB9)
- Ddx21 (Nucleolar RNA helicase 2, UniProt Q9JIK5)
- Myo1c (Unconventional myosin-Ic, UniProt Q9WTI7-3)
- Baz1b (Tyrosine-protein kinase BAZ1B, UniProt Q9Z277)

Evidence: biological system reconstruction evidence based on inference from background scientific knowledge used in manual assertion (ECO:0005547)
References: PMID 12769854, PMID 21326359, PMID 22586326, PMID 22147730, PMID 25435428, PMID 16514417, PMID 26044184, PMID 16603771, PMID 24952918, PMID 21559432, PMID 15558034, PMID 23555303

Complex: B-WICH chromatin remodelling complex
Complex Portal accession: CPX-1133

An ATP-dependent chromatin remodeling complex that exposes DNA by sliding away histone octamers. Positively regulates histone H3 acetylation, in particular H3K9, by recruiting several histone acetyltransferases (HATs), such as Kat2b (Pcaf, Q9JHD1), p300 (B2RWS6), and Kat2a (Gcn5, Q9JHD2). Binds to both ribosomal DNA promoters and coding regions. Facilitates RNA polymerase I and III transcription by preventing compaction of chromatin at rDNA loci allowing HATs to assemble. An open chromatin structure is a prerequisite for the binding of the RNA polymerase machinery and also the regulatory factor Myc (P01108), which activates both RNA pol I genes and RNA pol III genes. May also activate RNA polymerase II gene transcription. The different subunits of the complex potentially have specific roles that lead to the stepwise modification of chromatin, and may not all associate simultaneously with the Baz1b-Smarca5 core. The B-WICH assembly may thus represent a number of smaller complexes. At the start of the cell division process, when Pol I transcription is arrested, B-WICH is in a disassembled state due to the phosphorylation of Baz1b. The complex assembles on the active gene during early G1 phase. Polymeric actin interacts with Pol I, an interaction that is required for transcription. One speculative model is that Nm1 (Q9WTI7-3) interacts with actin and the rDNA via its C-terminus, generating local force that pulls the polymerase along the active gene. Once dissociated from actin, Nm1 interacts with Smarca5 in a Baz1b-dependent manner, a mechanism that stabilizes the complex on the rDNA. Additional components then assemble into the B-WICH complex(es) mediated by specific RNA species. Particularly important during embryonic and neonatal development, especially for craniofacial features.

Properties: Nm1 (via its c-terminus) and Smarca5 bind the complex to promoter and gene regions of several rDNAs. Binds several RNAs, among others: 5S rRNA, 7SL RNA, and 45S rRNA. Sirt7 (Q8BKJ9) or Rrn3 (TIFIA, B2RS91) may facilitate interaction of B-WICH with pol I.

Gene Ontology: positive regulation of transcription from RNA polymerase III promoter (GO:0045945); positive regulation of transcription from RNA polymerase I promoter (GO:0045943); positive regulation of transcription from RNA polymerase II promoter (GO:0045944); rDNA binding (GO:0000182); RNA polymerase I transcription regulatory region sequence-specific DNA binding (GO:0001163); histone acetyltransferase activity histone acetylation (GO:0004402); rRNA binding (GO:0019843); nucleolus (GO:0005730); chromatin remodeling (GO:0006338); euchromatin binding (GO:1990188); B-WICH complex (GO:0110016); ATPase-dependent chromatin remodeler activity (GO:0140658)